# EPHA5
Organism: Homo sapiens
Protein name: Ephrin type-A receptor 5

Receptors in cell-cell communication lists:
EFNA5 (Ephrin-A5): listed by Baccin 2019 (via LIANA), ConnectomeDB2025, HPMR (via LIANA); most lists have ligand and receptor the other way round; inferred from the human pair; PMID 22568954
EFNA2 (Ephrin-A2): listed by Baccin 2019 (via LIANA), ConnectomeDB2025; most lists have ligand and receptor the other way round; inferred from the human pair; PMID 22568954
EFNA3 (Ephrin-A3): listed by Baccin 2019 (via LIANA), ConnectomeDB2025; most lists have ligand and receptor the other way round; inferred from the human pair; PMID 22568954
EFNA4 (Ephrin-A4): listed by Baccin 2019 (via LIANA), ConnectomeDB2025; most lists have ligand and receptor the other way round; inferred from the human pair; PMID 22568954
EFNA1 (Ephrin-A1): listed by ConnectomeDB2025; most lists have ligand and receptor the other way round; inferred from the human pair; PMID 22568954
FGFR1 (Fibroblast growth factor receptor 1): listed by Cellinker (via LIANA)
FGFR3 (Fibroblast growth factor receptor 3): listed by Cellinker (via LIANA)